Basic leucine zipper proteins
Organism: Homo sapiens
Source: HGNC, mainclass

Members (40):
- ATF1, ATF2, ATF3, ATF4, ATF5, ATF6, ATF6B, ATF7, BACH1, BACH2, BATF, BATF2, BATF3, CEBPA, CEBPB, CEBPD, CEBPE, CEBPG, CREB1, CREB5, CREBL2, CREBRF, CREBZF, CREM, DDIT3, FOS, FOSB, FOSL1, FOSL2, JDP2, JUN, JUNB, JUND, NFE2, NFE2L1, NFE2L2, NFE2L3, NFIL3, NFILZ, XBP1